EC 3.5.4.34: tRNAAla(adenine37) deaminase (BRENDA)
Reaction: adenine37 in tRNAAla + H2O = hypoxanthine37 in tRNAAla + NH3
Class: Hydrolases > Acting on carbon-nitrogen bonds, other than peptide bonds > In cyclic amidines
Synonyms: ADAT1, hADAT1, Tad1p/scADAT1

Protein:
- ADAT1 (Q9BUB4); Homo sapiens [Maas 1999]
- Adat1 (Q9V3R6); Drosophila melanogaster [Keegan 2000]
- TAD1 (P53065); Saccharomyces cerevisiae [Gerber 1998]

Natural substrates and products:
- adenine37 in tRNAAla + H2O -> hypoxanthine37 in tRNAAla + NH3; Drosophila melanogaster, Saccharomyces cerevisiae [Keegan 2000, Gerber 1998]
- adenine37 in tRNAAla + H2O -> hypoxanthine37 in tRNAAla + NH3 (specifically deaminates adenosine 37 to inosine in eukaryotic tRNAAla. This unique modification in tRNAAla is conserved from yeast to man); Homo sapiens [Maas 1999]

Substrates and products:
- adenine37 in tRNAAla + H2O -> hypoxanthine37 in tRNAAla + NH3 (in vitro, the recombinantly expressed and purified hADAT1 protein efficiently and specifically deaminates A37 in the anticodon loop of tRNAAla from higher eukaryotes and with lower efficiency from lower eukaryotes. It does not modify adenosines residing in double-stranded RNA or in pre-mRNAs that serve as substrates for ADAR1 or ADAR2. The anticodon stemloop of tRNAAla alone is not a functional substrate for hADAT1); Homo sapiens [Maas 1999]
- adenine37 in tRNAAla + H2O -> hypoxanthine37 in tRNAAla + NH3 (pre-mRNA and extended dsRNA are not used as substrates by Tad1p in vitro. Tad1p requires both the local conformation of the anticodon loop and a correct folding of the L-shaped tRNAAla substrate to recognize and deaminate A37); Saccharomyces cerevisiae [Gerber 1998]
- adenine37 in tRNAAla + H2O -> hypoxanthine37 in tRNAAla + NH3 (the enzyme is specific for adenosine 37 of insect alanine tRNA, it has no activity on dsRNA substrates. Drosophila ADAT1 binds and deaminates tRNAAla from Bombyx mori 100fold more efficiently than the tRNAAla from Saccharomyces cerevisiae); Drosophila melanogaster [Keegan 2000]

Metals and ions:
- KCl (the KCl optimum for A37I37 conversion by Tad1p is 25 mM); Saccharomyces cerevisiae [Gerber 1998]
- Mg2+ (tRNA editing is strictly magnesium dependent with an optimal concentration between 23 mM); Saccharomyces cerevisiae [Gerber 1998]

Inhibitors (-):
- KCl (high salt concentrations (above 100 mM KCl) inhibit the reaction); Saccharomyces cerevisiae [Gerber 1998]

KM:
- 0.000006 mM for adenine37 in tRNAAla (30°C, pH 7,9); Saccharomyces cerevisiae [Gerber 1998]

kcat:
- 0.0705 s-1 for adenine37 in tRNAAla (30°C, pH 7,9); Saccharomyces cerevisiae [Gerber 1998]

Function:
- malfunction (the TAD1 gene is not essential in yeast under optimal growth conditions at 30°C); Saccharomyces cerevisiae [Gerber 1998]

Source tissue:
- the enzyme is expressed ubiquitously in human tissues; Homo sapiens [Maas 1999]

Variants:
- mutant strains in which the TAD1 gene is disrupted are viable but lack Tad1p enzyme activity and their tRNAAla is not modified at position A37; Saccharomyces cerevisiae [Gerber 1998]

Subunits:
- x * 45350, calculated from sequence; Drosophila melanogaster [Keegan 2000]

Molecular weight:
- 45350 Da (x * 45350, calculated from sequence); Drosophila melanogaster [Keegan 2000]

pH optimum:
- 7-8; Saccharomyces cerevisiae [Gerber 1998]

Cloning:
- expressed in Pichia pastoris; Drosophila melanogaster [Keegan 2000]
- expression in Pichia pastoris; Saccharomyces cerevisiae [Gerber 1998]

Names used:
- ADAT1; Drosophila melanogaster [Keegan 2000]
- hADAT1; Homo sapiens [Maas 1999]
- Tad1p/scADAT1; Saccharomyces cerevisiae [Gerber 1998]

References:
[Maas 1999] Maas, S.; Gerber, A.P.; Rich, A. Identification and characterization of a human tRNA-specific adenosine deaminase related to the ADAR family of pre-mRNA editing enzymes (1999), Proc. Natl. Acad. Sci. USA, 96, 8895-8900.
[Keegan 2000] Keegan, L.P.; Gerber, A.P.; Brindle, J.; Leemans, R.; Gallo, A.; Keller, W.; O'Connell, M.A. The properties of a tRNA-specific adenosine deaminase from Drosophila melanogaster support an evolutionary link between pre-mRNA editing and tRNA modification (2000), Mol. Cell. Biol., 20, 825-833.
[Gerber 1998] Gerber, A.; Grosjean, H.; Melcher, T.; Keller, W. Tad1p, a yeast tRNA-specific adenosine deaminase, is related to the mammalian pre-mRNA editing enzymes ADAR1 and ADAR2 (1998), EMBO J., 17, 4780-4789.